Relations of Homo sapiens IGSF22 in Comparative Toxicogenomics Database, through Pathway Commons

IGSF22 is affected by N(alpha)-methyl-L-tryptophan [PMID 31054353]; S-(1,2-dichlorovinyl)-L-cysteine [PMID 35811015]; benzo[a]pyrene [PMID 27901495]; bis(2-ethylhexyl) phthalate [PMID 31163220]; lead(0) [PMID 28903495]; lipopolysaccharide [PMID 35811015]; naphthoquinone [PMID 23811387]; paracetamol [PMID 22230336]; propanal [PMID 26079696].